Illustration of three major metabolic pathways responsible for plasmalogen reduction
Shotgun lipidomics in substantiating lipid peroxidation in redox biology: Methods and applications. Changfeng Hu, et al. Redox Biol. 2017 Aug;12:946-955. PMC5423350, F6

Illustration of three major metabolic pathways responsible for plasmalogen reduction. These include peroxisomal dysfunction (Pathway 1), phospholipase A2 activation (Pathway 2), and oxidative stress (Pathway 3) . Determining the levels of the plasmalogen species and relative metabolites through MDMS-SL can readily identify the corresponding aberrant pathway. PLA2 and ROS stand for phospholipase A2 and reactive oxygen species, respectively.

Text mining of the figure suggests these Homo sapiens genes: PLA2G12A, PLA2G3, PLA2G7, PLA2G2D, PLA2G2E, PLA2G2C, PLA2G6, PLA2G10, PLA2G4A, PLA2G1B, PLA2G4C, PLA2G5, SLC38A5, PLA2G4D, PLA2G2F, PLA2G2A, PLA2G12B, SLC38A3
